Paper: PMC10535985
Pathway figure: Flavones and Related Compounds: Synthesis and Biological Activity
